Pathway figure: Regulatory Network of Cyclic GMP-AMP Synthase-Stimulator of Interferon Genes Pathway in Viral Evasion
Paper: The Regulatory Network of Cyclic GMP-AMP Synthase-Stimulator of Interferon Genes Pathway in Viral Evasion. Tongyu Hu, et al. Front Microbiol. 2021;12:790714. PMC8711784, F1
Automatic matches of the figure's words to Homo sapiens gene names (unchecked): IRF9, IFNAR1, TYK2, JAK1, STAT1, IFNAR2, STAT2, CGAS, TBK1

Caption: cGAS-STING pathway in virus invasion. After virus infection, cyclic GMP-AMP synthase (cGAS) senses the viral DNA to synthesize cyclic GMP-AMPs (cGMPs) and activate stimulator of interferon genes (STING) to recruit TANK-binding kinase 1 (TBK1) and IκB kinase (IKK), and then interferon regulatory factor 3 (IRF3) and nuclear factor-κB (NF-κB) are induced to translocate into the nucleus and generate the production of IFN-I-β and inflammatory factors. IFN-I-β conducts Janus kinase signal transducer and activator of transcription (JAK-STAT) pathway activation and initiates interferon-stimulated genes transcription.
